BioModels MODEL2006170002: Sizek2019 - PI3K_growth_CellCycle_Apoptosis (part 1 of 2)

This 89-node Boolean model of mammalian growth factor signaling can reproduce oscillations in PI3K signaling in cycling cells, and links these oscillations to the regulatory networks that drive each phase of cell cycle progression, as well as apoptosis. It builds on our previous work on modeling cell cycle progression as the interaction of two linked multi-stable switches (Deritei et al, Sci Rep 6:21957, 2016) and extends it to capture the role of Plk1 in cell cycle progression.
The resulting model reproduces the following experimentally documented cell behaviors: — cyclic PI3K/AKT1 activity in dividing cells, which remain in sync with the cell cycle — apoptosis in response to prolonged mitosis or mitotic catastrophe — four distinct, experimentally documented cell fates caused by Plk1 inhibition, depending on the timing of Plk1 loss; namely, G2 arrest, mitotic catastrophe, premature anaphase and chromosome mis-segregation leading to aneuploidy, and failure to complete cytokinesis following telophase, which can lead to genome duplication — failure of cytokinesis and accumulation of binucleate telophase cells driven by hyperactive PI3K, hyperactive Ak1, or FoxO inhibition. — the effect of a large number of knockdown / forced activation mutations
Testable predictions: — PI3K degradation in response to high PI3K activation is driven by the Neddl4 ubiquitin ligase activated by PLCγ, while its re-synthesis requires nuclear re-accumulation of FoxO3. — The degradation/re-synthesis cycle of PI3K occurs twice per division cycle, synchronized by Plk1-mediated inhibition of FoxO3 during metaphase/anaphase. — Cells in which PI3K is inhibited after the start of DNA synthesis can nevertheless pre-commit to another cell cycle in the presence of saturating growth stimulation (passing the restriction point in late metaphase), albeit at lower rates than wild-type cells. — Cell cycle defects in response to PI3K/Ak1 over-activation or FoxO knockdown are driven by a loss of Plk1 in telophase.


Species
- GF: levels 0-1
- RTK: levels 0-1
- Grb2: levels 0-1
- Ras: levels 0-1
- RAF: levels 0-1
- mTORC2: levels 0-1
- PI3K: levels 0-1
- PIP3: levels 0-1
- PDK1: levels 0-1
- AKT_B: levels 0-1
- p110_H: levels 0-1
- PI3K_H: levels 0-1
- AKT_H: levels 0-1
- FoxO3: levels 0-1
- PLCgamma: levels 0-1
- NeddL4: levels 0-1
- FoxO1: levels 0-1
- p21_mRNA: levels 0-1
- TSC2: levels 0-1
- PRAS40: levels 0-1
- Rheb: levels 0-1
- mTORC1: levels 0-1
- S6K: levels 0-1
- eIF4E: levels 0-1
- GSK3: levels 0-1
- p21: levels 0-1
- pRB: levels 0-1
- p27Kip1: levels 0-1
- Myc: levels 0-1
- CyclinD1: levels 0-1
- E2F1: levels 0-1
- CyclinE: levels 0-1
- ORC: levels 0-1
- Cdc6: levels 0-1
- Cdt1: levels 0-1
- Pre_RC: levels 0-1
- geminin: levels 0-1
- CyclinA_mRNA: levels 0-1
- Emi1: levels 0-1
- FoxM1: levels 0-1
- Cdc25A: levels 0-1
- CyclinA: levels 0-1
- Wee1: levels 0-1
- UbcH10: levels 0-1
- CyclinB: levels 0-1
- Cdc25B: levels 0-1
- Plk1: levels 0-1
- Cdc25C: levels 0-1
- Cdk1: levels 0-1
- pAPC: levels 0-1
- Cdc20: levels 0-1
- Cdh1: levels 0-1
- Replication: levels 0-1
- f4N_DNA: levels 0-1
- U_Kinetochores: levels 0-1
- Mad2: levels 0-1
- A_Kinetochores: levels 0-1
- Plk1_H: levels 0-1
- Ect2: levels 0-1
- Casp8: levels 0-1
- Casp2: levels 0-1
- MCL_1: levels 0-1
- BCLXL: levels 0-1
- BCL2: levels 0-1
- BAD: levels 0-1
- BIK: levels 0-1
- BIM: levels 0-1
- BID: levels 0-1
- BAK: levels 0-1
- BAX: levels 0-1
- Cyto_C: levels 0-1
- SMAC: levels 0-1
- IAPs: levels 0-1
- Casp9: levels 0-1
- Casp3: levels 0-1
- CAD: levels 0-1
- ATR: levels 0-1
- CHK1: levels 0-1
- Ca2: levels 0-1
- DAG: levels 0-1
- DR4_5: levels 0-1
- ERK: levels 0-1
- GF_High: levels 0-1
- IP3: levels 0-1
- MEK: levels 0-1
- SOS: levels 0-1
- Trail: levels 0-1

Logical rules
- GF: level 1 if GF = 0 and GF_High = 1 or GF = 1; otherwise 0
   inputs: GF (activates), GF_High (activates)
- RTK: level 1 if GF = 0 and CAD = 0 and GF_High = 1 or GF = 1 and CAD = 0; otherwise 0
   inputs: GF (activates), CAD (inhibits), GF_High (activates)
- Grb2: level 1 if RTK = 1 and GF_High = 1; otherwise 0
   inputs: RTK (activates), GF_High (activates)
- Ras: level 1 if Grb2 = 1 and SOS = 1; otherwise 0
   inputs: Grb2 (activates), SOS (activates)
- RAF: level 1 if Ras = 1 and Casp3 = 0; otherwise 0
   inputs: Ras (activates), Casp3 (inhibits)
- mTORC2: level 1 if PIP3 = 0 and S6K = 0 or PIP3 = 1; otherwise 0
   inputs: PIP3 (activates), S6K (inhibits)
- PI3K: level 1 if RTK = 0 and Ras = 1 or RTK = 1; otherwise 0
   inputs: RTK (activates), Ras (activates)
- PIP3: level 1 if PI3K = 0 and PI3K_H = 1 or PI3K = 1; otherwise 0
   inputs: PI3K (activates), PI3K_H (activates)
- PDK1: level 1 if PI3K = 1 and PIP3 = 1; otherwise 0
   inputs: PI3K (activates), PIP3 (activates)
- AKT_B: level 1 if mTORC2 = 0 and PIP3 = 1 and PDK1 = 1 and Casp3 = 0 or mTORC2 = 1 and PIP3 = 1 and Casp3 = 0; otherwise 0
   inputs: mTORC2 (activates), PIP3 (activates), PDK1 (activates), Casp3 (inhibits)
- p110_H: level 1 if p110_H = 0 and FoxO3 = 1 and NeddL4 = 0 or p110_H = 1 and FoxO3 = 0 and NeddL4 = 0 or p110_H = 1 and FoxO3 = 1; otherwise 0
   inputs: p110_H (activates), FoxO3 (activates), NeddL4 (inhibits)
- PI3K_H: level 1 if RTK = 1 and Ras = 1 and PI3K = 1 and p110_H = 1; otherwise 0
   inputs: RTK (activates), Ras (activates), PI3K (activates), p110_H (activates)
- AKT_H: level 1 if Ras = 1 and mTORC2 = 1 and PIP3 = 1 and PDK1 = 1 and AKT_B = 1 and p110_H = 1 and PI3K_H = 1; otherwise 0
   inputs: Ras (activates), mTORC2 (activates), PIP3 (activates), PDK1 (activates), AKT_B (activates), p110_H (activates), PI3K_H (activates)
- FoxO3: level 1 if AKT_B = 0 and AKT_H = 0 and Plk1 = 0 or AKT_B = 0 and AKT_H = 0 and Plk1 = 1 and Plk1_H = 0 or AKT_B = 0 and AKT_H = 0 and Plk1 = 1 and Plk1_H = 1 and ERK = 0 or AKT_B = 0 and AKT_H = 1 and Plk1 = 0 and Plk1_H = 0 and ERK = 0 or AKT_B = 1 and AKT_H = 0 and Plk1 = 0 or AKT_B = 1 and AKT_H = 0 and Plk1 = 1 and Plk1_H = 0 or AKT_B = 1 and AKT_H = 0 and Plk1 = 1 and Plk1_H = 1 and ERK = 0; otherwise 0
   inputs: AKT_B (inhibits), AKT_H (inhibits), Plk1 (inhibits), Plk1_H (inhibits), ERK (inhibits)
- PLCgamma: level 1 if RTK = 1 and Grb2 = 1 and PIP3 = 1 and p110_H = 1 and PI3K_H = 1; otherwise 0
   inputs: RTK (activates), Grb2 (activates), PIP3 (activates), p110_H (activates), PI3K_H (activates)
- NeddL4: level 1 if Ca2 = 1 and IP3 = 1; otherwise 0
   inputs: Ca2 (activates), IP3 (activates)
- FoxO1: level 1 if AKT_H = 0 and Plk1 = 0; otherwise 0
   inputs: AKT_H (inhibits), Plk1 (inhibits)
- p21_mRNA: level 1 if FoxO3 = 0 and FoxO1 = 1 and Myc = 0 or FoxO3 = 1 and FoxO1 = 0 and Myc = 0 or FoxO3 = 1 and FoxO1 = 1; otherwise 0
   inputs: FoxO3 (activates), FoxO1 (activates), Myc (inhibits)
- TSC2: level 1 if AKT_B = 0 and AKT_H = 0 or AKT_B = 0 and AKT_H = 1 and ERK = 0 or AKT_B = 1 and AKT_H = 0; otherwise 0
   inputs: AKT_B (inhibits), AKT_H (inhibits), ERK (inhibits)
- PRAS40: level 1 if AKT_B = 0 and AKT_H = 0 or AKT_B = 1 and AKT_H = 0 and mTORC1 = 0; otherwise 0
   inputs: AKT_B (inhibits), AKT_H (inhibits), mTORC1 (inhibits)
- Rheb: level 1 if TSC2 = 0 and DAG = 1; otherwise 0
   inputs: TSC2 (inhibits), DAG (activates)
- mTORC1: level 1 if PRAS40 = 0 and Rheb = 0 and GSK3 = 0 and E2F1 = 1 and Casp3 = 0 or PRAS40 = 0 and Rheb = 0 and GSK3 = 1 and E2F1 = 0 and CyclinB = 1 and Cdk1 = 1 and Casp3 = 0 or PRAS40 = 0 and Rheb = 0 and GSK3 = 1 and E2F1 = 1 and Casp3 = 0 or PRAS40 = 0 and Rheb = 1 and Casp3 = 0 or PRAS40 = 1 and GSK3 = 0 and E2F1 = 1 and Casp3 = 0 or PRAS40 = 1 and GSK3 = 1 and E2F1 = 0 and CyclinB = 1 and Cdk1 = 1 and Casp3 = 0 or PRAS40 = 1 and GSK3 = 1 and E2F1 = 1 and Casp3 = 0; otherwise 0
   inputs: PRAS40 (inhibits), Rheb (activates), GSK3 (activates), E2F1 (activates), CyclinB (activates), Cdk1 (activates), Casp3 (inhibits)
- S6K: level 1 if mTORC1 = 1 and Casp3 = 0; otherwise 0
   inputs: mTORC1 (activates), Casp3 (inhibits)
- eIF4E: level 1 if mTORC1 = 1 and Casp3 = 0; otherwise 0
   inputs: mTORC1 (activates), Casp3 (inhibits)
- GSK3: level 1 if AKT_H = 0 and S6K = 0 or AKT_H = 0 and S6K = 1 and ERK = 0; otherwise 0
   inputs: AKT_H (inhibits), S6K (inhibits), ERK (inhibits)
- p21: level 1 if p21_mRNA = 1 and CyclinE = 0 and Casp3 = 0; otherwise 0
   inputs: p21_mRNA (activates), CyclinE (inhibits), Casp3 (inhibits)
- pRB: level 1 if p27Kip1 = 0 and CyclinD1 = 0 and CyclinE = 0 and CyclinA = 0 and Casp3 = 0 or p27Kip1 = 1 and CyclinD1 = 0 and CyclinA = 0 and Casp3 = 0; otherwise 0
   inputs: p27Kip1 (activates), CyclinD1 (inhibits), CyclinE (inhibits), CyclinA (inhibits), Casp3 (inhibits)
- p27Kip1: level 1 if FoxO3 = 0 and FoxO1 = 0 and CyclinD1 = 0 and CyclinE = 0 and CyclinA = 0 and CyclinB = 0 and Casp3 = 0 or FoxO3 = 0 and FoxO1 = 0 and CyclinD1 = 0 and CyclinE = 0 and CyclinA = 0 and CyclinB = 1 and Cdk1 = 0 and Casp3 = 0 or FoxO3 = 0 and FoxO1 = 1 and CyclinD1 = 0 and CyclinA = 0 and CyclinB = 0 and Casp3 = 0 or FoxO3 = 0 and FoxO1 = 1 and CyclinD1 = 0 and CyclinA = 0 and CyclinB = 1 and Cdk1 = 0 and Casp3 = 0 or FoxO3 = 1 and FoxO1 = 0 and CyclinD1 = 0 and CyclinA = 0 and CyclinB = 0 and Casp3 = 0 or FoxO3 = 1 and FoxO1 = 0 and CyclinD1 = 0 and CyclinA = 0 and CyclinB = 1 and Cdk1 = 0 and Casp3 = 0 or FoxO3 = 1 and FoxO1 = 1 and CyclinD1 = 0 and CyclinE = 0 and CyclinB = 0 and Casp3 = 0 or FoxO3 = 1 and FoxO1 = 1 and CyclinD1 = 0 and CyclinE = 0 and CyclinB = 1 and Cdk1 = 0 and Casp3 = 0 or FoxO3 = 1 and FoxO1 = 1 and CyclinD1 = 0 and CyclinE = 1 and CyclinA = 0 and CyclinB = 0 and Casp3 = 0 or FoxO3 = 1 and FoxO1 = 1 and CyclinD1 = 0 and CyclinE = 1 and CyclinA = 0 and CyclinB = 1 and Cdk1 = 0 and Casp3 = 0; otherwise 0
   inputs: FoxO3 (activates), FoxO1 (activates), CyclinD1 (inhibits), CyclinE (inhibits), CyclinA (inhibits), CyclinB (inhibits), Cdk1 (inhibits), Casp3 (inhibits)
- Myc: level 1 if eIF4E = 0 and GSK3 = 0 and pRB = 0 and E2F1 = 0 and ERK = 1 or eIF4E = 0 and GSK3 = 0 and pRB = 0 and E2F1 = 1 or eIF4E = 0 and GSK3 = 0 and pRB = 1 and ERK = 1 or eIF4E = 0 and GSK3 = 1 and pRB = 0 and E2F1 = 1 and ERK = 1 or eIF4E = 1 and pRB = 0 and E2F1 = 0 and ERK = 1 or eIF4E = 1 and pRB = 0 and E2F1 = 1 or eIF4E = 1 and pRB = 1 and ERK = 1; otherwise 0
   inputs: eIF4E (activates), GSK3 (inhibits), pRB (inhibits), E2F1 (activates), ERK (activates)
- CyclinD1: level 1 if GSK3 = 0 and p21 = 0 and Myc = 0 and E2F1 = 1 and CHK1 = 0 or GSK3 = 0 and p21 = 0 and Myc = 1 and CHK1 = 0 or GSK3 = 0 and p21 = 1 and pRB = 0 and Myc = 0 and CyclinD1 = 1 and E2F1 = 1 and CHK1 = 0 or GSK3 = 0 and p21 = 1 and pRB = 0 and Myc = 1 and E2F1 = 1 and CHK1 = 0 or GSK3 = 1 and p21 = 0 and Myc = 0 and CyclinD1 = 1 and E2F1 = 1 and CHK1 = 0 or GSK3 = 1 and p21 = 0 and Myc = 1 and CyclinD1 = 0 and E2F1 = 1 and CHK1 = 0 or GSK3 = 1 and p21 = 0 and Myc = 1 and CyclinD1 = 1 and CHK1 = 0 or GSK3 = 1 and p21 = 1 and pRB = 0 and Myc = 1 and CyclinD1 = 1 and E2F1 = 1 and CHK1 = 0; otherwise 0
   inputs: GSK3 (inhibits), p21 (inhibits), pRB (inhibits), Myc (activates), CyclinD1 (activates), E2F1 (activates), CHK1 (inhibits)
- E2F1: level 1 if pRB = 0 and Myc = 0 and E2F1 = 1 and CyclinA = 0 and CAD = 0 or pRB = 0 and Myc = 1 and CyclinA = 0 and CAD = 0; otherwise 0
   inputs: pRB (inhibits), Myc (activates), E2F1 (activates), CyclinA (inhibits), CAD (inhibits)
- CyclinE: level 1 if pRB = 0 and p27Kip1 = 0 and E2F1 = 1 and Cdc6 = 1 and Pre_RC = 1 and Casp3 = 0 and CHK1 = 0; otherwise 0
   inputs: pRB (inhibits), p27Kip1 (inhibits), E2F1 (activates), Cdc6 (activates), Pre_RC (activates), Casp3 (inhibits), CHK1 (inhibits)
- ORC: level 1 if E2F1 = 0 and Cdc6 = 1 and Cdt1 = 1 and Pre_RC = 1 or E2F1 = 1; otherwise 0
   inputs: E2F1 (activates), Cdc6 (activates), Cdt1 (activates), Pre_RC (activates)
- Cdc6: level 1 if E2F1 = 0 and ORC = 1 and Cdc6 = 1 and Cdt1 = 1 and Pre_RC = 1 and CyclinA = 0 and Casp3 = 0 or E2F1 = 0 and ORC = 1 and Cdc6 = 1 and Cdt1 = 1 and Pre_RC = 1 and CyclinA = 1 and f4N_DNA = 0 and Casp3 = 0 or E2F1 = 1 and ORC = 1 and Cdc6 = 0 and CyclinA = 0 and Plk1 = 0 and Casp3 = 0 or E2F1 = 1 and ORC = 1 and Cdc6 = 0 and CyclinA = 1 and Plk1 = 0 and f4N_DNA = 0 and Casp3 = 0 or E2F1 = 1 and ORC = 1 and Cdc6 = 1 and Cdt1 = 0 and CyclinA = 0 and Plk1 = 0 and Casp3 = 0 or E2F1 = 1 and ORC = 1 and Cdc6 = 1 and Cdt1 = 0 and CyclinA = 1 and Plk1 = 0 and f4N_DNA = 0 and Casp3 = 0 or E2F1 = 1 and ORC = 1 and Cdc6 = 1 and Cdt1 = 1 and Pre_RC = 0 and CyclinA = 0 and Plk1 = 0 and Casp3 = 0 or E2F1 = 1 and ORC = 1 and Cdc6 = 1 and Cdt1 = 1 and Pre_RC = 0 and CyclinA = 1 and Plk1 = 0 and f4N_DNA = 0 and Casp3 = 0 or E2F1 = 1 and ORC = 1 and Cdc6 = 1 and Cdt1 = 1 and Pre_RC = 1 and CyclinA = 0 and Casp3 = 0 or E2F1 = 1 and ORC = 1 and Cdc6 = 1 and Cdt1 = 1 and Pre_RC = 1 and CyclinA = 1 and f4N_DNA = 0 and Casp3 = 0; otherwise 0
   inputs: E2F1 (activates), ORC (activates), Cdc6 (activates), Cdt1 (activates), Pre_RC (activates), CyclinA (inhibits), Plk1 (inhibits), f4N_DNA (inhibits), Casp3 (inhibits)
- Cdt1: level 1 if pRB = 0 and Myc = 0 and E2F1 = 1 and CyclinE = 0 and ORC = 1 and Cdc6 = 1 and geminin = 0 or pRB = 0 and Myc = 0 and E2F1 = 1 and CyclinE = 1 and ORC = 1 and Cdc6 = 1 and geminin = 0 and Cdc25A = 0 or pRB = 0 and Myc = 0 and E2F1 = 1 and CyclinE = 1 and ORC = 1 and Cdc6 = 1 and geminin = 0 and Cdc25A = 1 and CyclinA = 0 or pRB = 0 and Myc = 1 and E2F1 = 0 and CyclinE = 0 and ORC = 1 and Cdc6 = 1 and Pre_RC = 1 and geminin = 0 or pRB = 0 and Myc = 1 and E2F1 = 0 and CyclinE = 1 and ORC = 1 and Cdc6 = 1 and Pre_RC = 1 and geminin = 0 and Cdc25A = 0 or pRB = 0 and Myc = 1 and E2F1 = 0 and CyclinE = 1 and ORC = 1 and Cdc6 = 1 and Pre_RC = 1 and geminin = 0 and Cdc25A = 1 and CyclinA = 0 or pRB = 0 and Myc = 1 and E2F1 = 1 and CyclinE = 0 and ORC = 1 and Cdc6 = 1 and geminin = 0 or pRB = 0 and Myc = 1 and E2F1 = 1 and CyclinE = 1 and ORC = 1 and Cdc6 = 1 and geminin = 0 and Cdc25A = 0 or pRB = 0 and Myc = 1 and E2F1 = 1 and CyclinE = 1 and ORC = 1 and Cdc6 = 1 and geminin = 0 and Cdc25A = 1 and CyclinA = 0 or pRB = 1 and Myc = 0 and E2F1 = 1 and CyclinE = 0 and ORC = 1 and Cdc6 = 1 and Pre_RC = 1 and geminin = 0 or pRB = 1 and Myc = 0 and E2F1 = 1 and CyclinE = 1 and ORC = 1 and Cdc6 = 1 and Pre_RC = 1 and geminin = 0 and Cdc25A = 0 or pRB = 1 and Myc = 0 and E2F1 = 1 and CyclinE = 1 and ORC = 1 and Cdc6 = 1 and Pre_RC = 1 and geminin = 0 and Cdc25A = 1 and CyclinA = 0 or pRB = 1 and Myc = 1 and E2F1 = 0 and CyclinE = 0 and ORC = 1 and Cdc6 = 1 and Pre_RC = 1 and geminin = 0 or pRB = 1 and Myc = 1 and E2F1 = 0 and CyclinE = 1 and ORC = 1 and Cdc6 = 1 and Pre_RC = 1 and geminin = 0 and Cdc25A = 0 or pRB = 1 and Myc = 1 and E2F1 = 0 and CyclinE = 1 and ORC = 1 and Cdc6 = 1 and Pre_RC = 1 and geminin = 0 and Cdc25A = 1 and CyclinA = 0 or pRB = 1 and Myc = 1 and E2F1 = 1 and CyclinE = 0 and ORC = 1 and Cdc6 = 1 and geminin = 0 or pRB = 1 and Myc = 1 and E2F1 = 1 and CyclinE = 1 and ORC = 1 and Cdc6 = 1 and geminin = 0 and Cdc25A = 0 or pRB = 1 and Myc = 1 and E2F1 = 1 and CyclinE = 1 and ORC = 1 and Cdc6 = 1 and geminin = 0 and Cdc25A = 1 and CyclinA = 0; otherwise 0
   inputs: pRB (inhibits), Myc (activates), E2F1 (activates), CyclinE (inhibits), ORC (activates), Cdc6 (activates), Pre_RC (activates), geminin (inhibits), Cdc25A (inhibits), CyclinA (inhibits)
- Pre_RC: level 1 if ORC = 1 and Cdc6 = 1 and Cdt1 = 1 and Replication = 0 or ORC = 1 and Cdc6 = 1 and Cdt1 = 1 and Replication = 1 and f4N_DNA = 0; otherwise 0
   inputs: ORC (activates), Cdc6 (activates), Cdt1 (activates), Replication (inhibits), f4N_DNA (inhibits)
- geminin: level 1 if E2F1 = 1 and pAPC = 0 and Cdh1 = 0 or E2F1 = 1 and pAPC = 1 and Cdc20 = 0 and Cdh1 = 0; otherwise 0
   inputs: E2F1 (activates), pAPC (inhibits), Cdc20 (inhibits), Cdh1 (inhibits)
- CyclinA_mRNA: level 1 if pRB = 0 and E2F1 = 0 and FoxM1 = 1 and CAD = 0 or pRB = 0 and E2F1 = 1 and CAD = 0 or pRB = 1 and FoxM1 = 1 and CAD = 0; otherwise 0
   inputs: pRB (inhibits), E2F1 (activates), FoxM1 (activates), CAD (inhibits)
- Emi1: level 1 if p21 = 0 and CyclinB = 0 or p21 = 0 and CyclinB = 1 and Plk1 = 0 or p21 = 0 and CyclinB = 1 and Plk1 = 1 and Cdk1 = 0 or p21 = 0 and CyclinB = 1 and Plk1 = 1 and Cdk1 = 1 and U_Kinetochores = 0 and A_Kinetochores = 0 or p21 = 1 and pRB = 0 and CyclinB = 0 or p21 = 1 and pRB = 0 and CyclinB = 1 and Plk1 = 0 or p21 = 1 and pRB = 0 and CyclinB = 1 and Plk1 = 1 and Cdk1 = 0 or p21 = 1 and pRB = 0 and CyclinB = 1 and Plk1 = 1 and Cdk1 = 1 and U_Kinetochores = 0 and A_Kinetochores = 0 or p21 = 1 and pRB = 1 and E2F1 = 1 and CyclinB = 0 or p21 = 1 and pRB = 1 and E2F1 = 1 and CyclinB = 1 and Plk1 = 0 or p21 = 1 and pRB = 1 and E2F1 = 1 and CyclinB = 1 and Plk1 = 1 and Cdk1 = 0 or p21 = 1 and pRB = 1 and E2F1 = 1 and CyclinB = 1 and Plk1 = 1 and Cdk1 = 1 and U_Kinetochores = 0 and A_Kinetochores = 0; otherwise 0
   inputs: p21 (inhibits), pRB (inhibits), E2F1 (activates), CyclinB (inhibits), Plk1 (inhibits), Cdk1 (inhibits), U_Kinetochores (inhibits), A_Kinetochores (inhibits)
- FoxM1: level 1 if Myc = 0 and Cdc25A = 0 and CyclinB = 1 and Plk1 = 1 and Cdk1 = 1 or Myc = 0 and Cdc25A = 1 and CyclinA = 0 and CyclinB = 1 and Plk1 = 1 and Cdk1 = 1 or Myc = 0 and Cdc25A = 1 and CyclinA = 1 and CyclinB = 0 and Cdc25B = 1 or Myc = 0 and Cdc25A = 1 and CyclinA = 1 and CyclinB = 1 and Cdc25B = 0 and Plk1 = 1 and Cdk1 = 1 or Myc = 0 and Cdc25A = 1 and CyclinA = 1 and CyclinB = 1 and Cdc25B = 1 or Myc = 1 and CyclinE = 0 and Cdc25A = 0 and CyclinB = 1 and Plk1 = 1 and Cdk1 = 1 or Myc = 1 and CyclinE = 0 and Cdc25A = 1 and CyclinA = 0 and CyclinB = 1 and Plk1 = 1 and Cdk1 = 1 or Myc = 1 and CyclinE = 0 and Cdc25A = 1 and CyclinA = 1 and CyclinB = 0 and Cdc25B = 1 or Myc = 1 and CyclinE = 0 and Cdc25A = 1 and CyclinA = 1 and CyclinB = 1 and Cdc25B = 0 and Plk1 = 1 and Cdk1 = 1 or Myc = 1 and CyclinE = 0 and Cdc25A = 1 and CyclinA = 1 and CyclinB = 1 and Cdc25B = 1 or Myc = 1 and CyclinE = 1; otherwise 0
   inputs: Myc (activates), CyclinE (activates), Cdc25A (activates), CyclinA (activates), CyclinB (activates), Cdc25B (activates), Plk1 (activates), Cdk1 (activates)
- Cdc25A: level 1 if GSK3 = 0 and pRB = 0 and E2F1 = 0 and CyclinE = 0 and FoxM1 = 1 and CyclinA = 0 and CyclinB = 0 and Cdh1 = 0 and CHK1 = 0 or GSK3 = 0 and pRB = 0 and E2F1 = 0 and CyclinE = 0 and FoxM1 = 1 and CyclinA = 0 and CyclinB = 1 and Cdk1 = 0 and Cdh1 = 0 and CHK1 = 0 or GSK3 = 0 and pRB = 0 and E2F1 = 0 and CyclinE = 0 and FoxM1 = 1 and CyclinA = 0 and CyclinB = 1 and Cdk1 = 1 and Cdh1 = 0 or GSK3 = 0 and pRB = 0 and E2F1 = 0 and CyclinE = 0 and FoxM1 = 1 and CyclinA = 1 and Cdh1 = 0 or GSK3 = 0 and pRB = 0 and E2F1 = 0 and CyclinE = 1 and FoxM1 = 1 and Cdh1 = 0 or GSK3 = 0 and pRB = 0 and E2F1 = 1 and CyclinE = 0 and FoxM1 = 0 and CyclinA = 0 and CyclinB = 0 and Cdh1 = 0 and CHK1 = 0 or GSK3 = 0 and pRB = 0 and E2F1 = 1 and CyclinE = 0 and FoxM1 = 0 and CyclinA = 0 and CyclinB = 1 and Cdk1 = 0 and Cdh1 = 0 and CHK1 = 0 or GSK3 = 0 and pRB = 0 and E2F1 = 1 and CyclinE = 0 and FoxM1 = 0 and CyclinA = 0 and CyclinB = 1 and Cdk1 = 1 and Cdh1 = 0 or GSK3 = 0 and pRB = 0 and E2F1 = 1 and CyclinE = 0 and FoxM1 = 0 and CyclinA = 1 and Cdh1 = 0 or GSK3 = 0 and pRB = 0 and E2F1 = 1 and CyclinE = 0 and FoxM1 = 1 and CyclinA = 0 and CyclinB = 0 and CHK1 = 0 or GSK3 = 0 and pRB = 0 and E2F1 = 1 and CyclinE = 0 and FoxM1 = 1 and CyclinA = 0 and CyclinB = 1 and Cdk1 = 0 and CHK1 = 0 or GSK3 = 0 and pRB = 0 and E2F1 = 1 and CyclinE = 0 and FoxM1 = 1 and CyclinA = 0 and CyclinB = 1 and Cdk1 = 1 or GSK3 = 0 and pRB = 0 and E2F1 = 1 and CyclinE = 0 and FoxM1 = 1 and CyclinA = 1 or GSK3 = 0 and pRB = 0 and E2F1 = 1 and CyclinE = 1 and FoxM1 = 0 and Cdh1 = 0 or GSK3 = 0 and pRB = 0 and E2F1 = 1 and CyclinE = 1 and FoxM1 = 1 or GSK3 = 0 and pRB = 1 and CyclinE = 0 and FoxM1 = 1 and CyclinA = 0 and CyclinB = 0 and Cdh1 = 0 and CHK1 = 0 or GSK3 = 0 and pRB = 1 and CyclinE = 0 and FoxM1 = 1 and CyclinA = 0 and CyclinB = 1 and Cdk1 = 0 and Cdh1 = 0 and CHK1 = 0 or GSK3 = 0 and pRB = 1 and CyclinE = 0 and FoxM1 = 1 and CyclinA = 0 and CyclinB = 1 and Cdk1 = 1 and Cdh1 = 0 or GSK3 = 0 and pRB = 1 and CyclinE = 0 and FoxM1 = 1 and CyclinA = 1 and Cdh1 = 0 or GSK3 = 0 and pRB = 1 and CyclinE = 1 and FoxM1 = 1 and Cdh1 = 0 or GSK3 = 1 and pRB = 0 and E2F1 = 0 and CyclinE = 0 and FoxM1 = 1 and CyclinA = 0 and CyclinB = 1 and Cdk1 = 1 and Cdh1 = 0 or GSK3 = 1 and pRB = 0 and E2F1 = 0 and CyclinE = 0 and FoxM1 = 1 and CyclinA = 1 and Cdh1 = 0 or GSK3 = 1 and pRB = 0 and E2F1 = 0 and CyclinE = 1 and FoxM1 = 1 and Cdh1 = 0 or GSK3 = 1 and pRB = 0 and E2F1 = 1 and CyclinE = 0 and FoxM1 = 0 and CyclinA = 0 and CyclinB = 1 and Cdk1 = 1 and Cdh1 = 0 or GSK3 = 1 and pRB = 0 and E2F1 = 1 and CyclinE = 0 and FoxM1 = 0 and CyclinA = 1 and Cdh1 = 0 or GSK3 = 1 and pRB = 0 and E2F1 = 1 and CyclinE = 0 and FoxM1 = 1 and CyclinA = 0 and CyclinB = 1 and Cdk1 = 1 or GSK3 = 1 and pRB = 0 and E2F1 = 1 and CyclinE = 0 and FoxM1 = 1 and CyclinA = 1 or GSK3 = 1 and pRB = 0 and E2F1 = 1 and CyclinE = 1 and FoxM1 = 0 and Cdh1 = 0 or GSK3 = 1 and pRB = 0 and E2F1 = 1 and CyclinE = 1 and FoxM1 = 1 or GSK3 = 1 and pRB = 1 and CyclinE = 0 and FoxM1 = 1 and CyclinA = 0 and CyclinB = 1 and Cdk1 = 1 and Cdh1 = 0 or GSK3 = 1 and pRB = 1 and CyclinE = 0 and FoxM1 = 1 and CyclinA = 1 and Cdh1 = 0 or GSK3 = 1 and pRB = 1 and CyclinE = 1 and FoxM1 = 1 and Cdh1 = 0; otherwise 0
   inputs: GSK3 (inhibits), pRB (inhibits), E2F1 (activates), CyclinE (activates), FoxM1 (activates), CyclinA (activates), CyclinB (activates), Cdk1 (activates), Cdh1 (inhibits), CHK1 (inhibits)